Organism: Homo sapiens

Subunits
Sorting nexin-1 (SNX1, UniProt Q13596). Involved in several stages of intracellular trafficking. Interacts with membranes containing phosphatidylinositol 3-phosphate (PtdIns(3P)) or phosphatidylinositol 3,5-bisphosphate (PtdIns(3,5)P2) (PubMed:12198132). Acts in part as component of the retromer membrane-deforming SNX-BAR subcomplex. The SNX-BAR retromer mediates retrograde transport of cargo proteins from endosomes to the trans-Golgi network (TGN) and is involved in endosome-to-plasma membrane transport for cargo protein recycling. The SNX-BAR subcomplex functions to deform the donor membrane into a tubular profile called endosome-to-TGN transport carrier (ETC) (Probable). Can sense membrane curvature and has in vitro vesicle-to-membrane remodeling activity (PubMed:19816406, PubMed:23085988). Involved in retrograde endosome-to-TGN transport of lysosomal enzyme receptors (IGF2R, M6PR and SORT1) and Shiginella dysenteria toxin stxB. Plays a role in targeting ligand-activated EGFR to the lysosomes for degradation after endocytosis from the cell surface and release from the Golgi (PubMed:12198132, PubMed:15498486, PubMed:17550970, PubMed:17101778, PubMed:18088323, PubMed:21040701). Involvement in retromer-independent endocytic trafficking of P2RY1 and lysosomal degradation of protease-activated receptor-1/F2R (PubMed:16407403, PubMed:20070609). Promotes KALRN- and RHOG-dependent but retromer-independent membrane remodeling such as lamellipodium formation; the function is dependent on GEF activity of KALRN (PubMed:20604901). Required for endocytosis of DRD5 upon agonist stimulation but not for basal receptor trafficking (PubMed:23152498).
Sorting nexin-6 (SNX6, UniProt Q9UNH7). Involved in several stages of intracellular trafficking. Interacts with membranes phosphatidylinositol 3,4-bisphosphate and/or phosphatidylinositol 4,5-bisphosphate (Probable). Acts in part as component of the retromer membrane-deforming SNX-BAR subcomplex (PubMed:19935774). The SNX-BAR retromer mediates retrograde transport of cargo proteins from endosomes to the trans-Golgi network (TGN) and is involved in endosome-to-plasma membrane transport for cargo protein recycling. The SNX-BAR subcomplex functions to deform the donor membrane into a tubular profile called endosome-to-TGN transport carrier (ETC) (Probable). Does not have in vitro vesicle-to-membrane remodeling activity (PubMed:23085988). Involved in retrograde endosome-to-TGN transport of lysosomal enzyme receptor IGF2R (PubMed:17148574). May function as link between transport vesicles and dynactin (Probable). Negatively regulates retrograde transport of BACE1 from the cell surface to the trans-Golgi network (PubMed:20354142). Involved in E-cadherin sorting and degradation; inhibits PIP5K1C isoform 3-mediated E-cadherin degradation (PubMed:24610942). In association with GIT1 involved in EGFR degradation. Promotes lysosomal degradation of CDKN1B (By similarity). May contribute to transcription regulation (Probable).

Enzyme or complex: SNX complex (SNX1, SNX6)